Acetyl-CoA biosynthesis in Chlorante-Aster yellows phytoplasma

Class: Metabolic intermediate biosynthesis

Sub-pathway: acetyl-CoA from acetate
Step 1 of 2: Acetate kinase, gene ackA, UniProt O05278, EC 2.7.2.1
  acetate + ATP = acetyl phosphate + ADP [RHEA:11352]
  Cofactors: Mg(2+), Mn(2+)
  Location: Cytoplasm
  Function: Catalyzes the formation of acetyl phosphate from acetate and ATP. Can also catalyze the reverse reaction.
  Evidence for the pathway: by sequence model
